Type: synthetic organic

Targets:
- cyclin dependent kinase 1 [CDK1] (inhibitor, inhibition; pIC50 5.1; human; PMID 12606497)
- glycogen synthase kinase 3 alpha [GSK3A] (inhibitor, inhibition; pIC50 8.0; human; PMID 12606497)
- glycogen synthase kinase 3 beta [GSK3B] (inhibitor, inhibition; pIC50 8.2; human; PMID 12606497)
- mitogen-activated protein kinase 1 [MAPK1] (inhibitor, inhibition; pIC50 5.0; human; PMID 12606497)

Ligand: laduviglusib